Gallamine Triethiodide
Homo sapiens, Comparative Toxicogenomics Database, MeSH D005703

Gallamine Triethiodide binds to protein:
- CHRM1 (PMID 10860942)

Interactions in context:
- Gallamine Triethiodide affects the reaction [muscarinic toxin 7 binds to CHRM1 protein] (PMID 16439611)
- Gallamine Triethiodide inhibits the reaction [N-Methylscopolamine binds to CHRM1 protein] (PMID 9846649)
- CHRM2 protein binds to Gallamine Triethiodide (PMID 16641315)
- [CHRM2 protein binds to Gallamine Triethiodide] affects the reaction [CHRM2 protein binds to N-Methylscopolamine] (PMID 16641315)
- [CHRM2 protein binds to Gallamine Triethiodide] promotes the reaction [CHRM2 protein binds to N-Methylscopolamine] (PMID 15937215)
- Gallamine Triethiodide inhibits the reaction [N-Methylscopolamine binds to CHRM2 protein] (PMID 9846649)
- Gallamine Triethiodide inhibits the reaction [N-Methylscopolamine binds to CHRM3 protein] (PMID 9846649)
- Gallamine Triethiodide inhibits the reaction [N-Methylscopolamine binds to CHRM4 protein] (PMID 9846649)
- CHRM5 protein binds to Gallamine Triethiodide (PMID 16641315)
- [CHRM5 protein binds to Gallamine Triethiodide] affects the reaction [CHRM5 protein binds to N-Methylscopolamine] (PMID 16641315)
- [CHRM5 protein binds to Gallamine Triethiodide] promotes the reaction [CHRM5 protein binds to N-Methylscopolamine] (PMID 15937215)
- Gallamine Triethiodide inhibits the reaction [N-Methylscopolamine binds to CHRM5 protein] (PMID 9846649)
